hypothetical protein (PA5284)

Organism: Pseudomonas aeruginosa PAO1
Location: Unknown
General function: cell adhesion

Gene Ontology:
Component: pilus
Process: cell adhesion